Relations of Homo sapiens MLLT3 in Comparative Toxicogenomics Database, through Pathway Commons
Pathway Commons computed the links between genes from records about chemicals. Many just mean that two genes share a chemical or a treatment in the cited papers.

MLLT3 has its expression controlled by NOG [PMID 27188386].
MLLT3 is affected by 17beta-estradiol [PMID 22574217]; 2,3,7,8-tetrachlorodibenzodioxine [PMID 21570461, 22574217, 34747641]; 2-palmitoylglycerol [PMID 37199045]; Aflatoxin B2 alpha [PMID 30157460]; FR900359 [PMID 37730182]; Vincristine [PMID 23649840]; aflatoxin B1 [PMID 27153756]; all-trans-retinoic acid [PMID 23724009]; aristolochic acid A [PMID 33212167]; atrazine [PMID 22378314]; benzo[a]pyrene [PMID 20106945, 21632981, 21715664, 30157460]; benzo[a]pyrene diol epoxide I [PMID 19150397]; benzo[e]pyrene [PMID 30157460]; bisphenol A [PMID 31601247]; carbamazepine [PMID 25979313]; cyclosporin A [PMID 19770486, 20106945, 25562108, 27989131]; dicrotophos [PMID 28302478]; dorsomorphin [PMID 27188386]; doxorubicin [PMID 16404146]; lead diacetate [PMID 22839698]; melphalan [PMID 22363485]; methapyrilene [PMID 30157460]; methyl methanesulfonate [PMID 23649840]; methylmercury chloride [PMID 28001369]; nickel sulfate [PMID 22714537].
MLLT3 is affected by paracetamol [PMID 17562736, 25458485, 26690555]; perfluorooctane-1-sulfonic acid [PMID 25812627]; perfluorooctanoic acid [PMID 25812627]; quercetin [PMID 21632981]; sunitinib [PMID 31533062]; trichostatin A [PMID 24935251, 28542535]; urethane [PMID 28818685]; valproic acid [PMID 17292431, 19101580, 23179753, 24935251, 25979313, 26072468 and 3 more]; zinc protoporphyrin [PMID 22839698].